# Tlr4, toll-like receptor 4 (Rattus norvegicus)

Lipid-related gene in the LIPID MAPS Proteome Database (LMP012574). Gene ID 29260. UniProt Q9QX05.

Alternate names: toll-like receptor 4; toll4;
Map Location: 5q24
Summary: receptor that functions as the major upstream sensor for hemorrhagic shock and lipopolysaccharide [RGD, Feb 2006]
Function: Cooperates with LY96 and CD14 to mediate the innate immune response to bacterial lipopolysaccharide (LPS). Acts via MYD88, TIRAP and TRAF6, leading to NF-kappa-B activation, cytokine secretion and the inflammatory response. Also involved in LPS- independent inflammatory responses triggered by free fatty acids, such as palmitate. In complex with TLR6, promotes sterile inflammation in monocytes/macrophages in response to oxidized low- density lipoprotein (oxLDL) or amyloid-beta 42. In this context, the initial signal is provided by oxLDL- or amyloid-beta 42- binding to CD36. This event induces the formation of a heterodimer of TLR4 and TLR6, which is rapidly internalized and triggers inflammatory response, leading to the NF-kappa-B-dependent production of CXCL1, CXCL2 and CCL9 cytokines, via MYD88 signaling pathway, and CCL5 cytokine, via TICAM1 signaling pathway, as well as IL1B secretion
Similarity: Belongs to the Toll-like receptor family
Similarity: Contains 16 LRR (leucine-rich) repeats
Similarity: Contains 1 LRRCT domain
Similarity: Contains 1 TIR domain. {ECO:0000255 PROSITE- ProRule:PRU00204}.
Subcellular Location: Cell membrane ; Single-pass type I membrane protein . Note=Upon complex formation with CD36 and TLR6, internalized through dynamin-dependent endocytosis
Subunit: Belongs to the lipopolysaccharide (LPS) receptor, a multi-protein complex containing at least CD14, LY96 and TLR4. Binding to bacterial LPS leads to homodimerization. Interacts with LY96 via the extracellular domain. Interacts with MYD88 and TIRAP via their respective TIR domains. Interacts with NOX4. Interacts with CNPY3 and HSP90B1; this interaction is required for proper folding in the endoplasmic reticulum. Interacts with MLK4; this interaction leads to negative regulation of TLR4 signaling. Interacts with CD36, following CD36 stimulation by oxLDL or amyloid-beta 42, and forms a heterodimer with TLR6. The trimeric complex is internalized and triggers inflammatory response. LYN kinase activity facilitates TLR4-TLR6 heterodimerization and signal initiation
KEGG pathways: Amoebiasis; Chagas disease (American trypanosomiasis); Hepatitis B; HIF-1 signaling pathway; Inflammatory bowel disease (IBD); Influenza A; Legionellosis; Leishmaniasis; Malaria; Measles; NF-kappa B signaling pathway; Pertussis; Phagosome; PI3K-Akt signaling pathway; Proteoglycans in cancer; Rheumatoid arthritis; Salmonella infection; Toll-like receptor signaling pathway; Toxoplasmosis; Tuberculosis
GO function: lipopolysaccharide binding (IDA); lipopolysaccharide receptor activity (ISS); phosphatidylinositol 3-kinase binding (IPI); receptor activity (IDA); transmembrane signaling receptor activity (IEA)
GO process: cellular response to lipopolysaccharide (IEP); cellular response to mechanical stimulus (IEP); cellular response to retinoic acid (IEP); defense response to Gram-negative bacterium (IEA); detection of lipopolysaccharide (ISS); immunoglobulin mediated immune response (IEP); inflammatory response (IEP); innate immune response (TAS); innate immune response-activating signal transduction (IMP); leukotriene metabolic process (IDA); microglial cell activation (IDA); MyD88-dependent toll-like receptor signaling pathway (IEA); positive regulation of apoptotic process (IMP); positive regulation of DNA binding (IMP); positive regulation of inflammatory response (IMP); positive regulation of NF-kappaB transcription factor activity (IMP); positive regulation of peptidyl-tyrosine phosphorylation (IDA); positive regulation of sequence-specific DNA binding transcription factor activity (IMP); regulation of cytokine secretion (IEA); regulation of sensory perception of pain (IMP); response to activity (IEP); response to ethanol (IMP); response to fatty acid (IDA); response to glucocorticoid (IEP); response to gold nanoparticle (IEP); response to hypoxia (IEP); response to insulin (IEP); response to lipopolysaccharide (IDA); response to morphine (IEP); response to oxidative stress (IMP); response to progesterone (IEP); response to retinoic acid (IEP); response to toxic substance (IEP); skeletal muscle contraction (IEP); toll-like receptor 4 signaling pathway (IEA); toll-like receptor signaling pathway (IDA)
GO component: cell surface (IDA); cytoplasm (IDA); integral component of plasma membrane (TAS); lipopolysaccharide receptor complex (ISS)
Domains: Cysteine-rich flanking region, C-terminal; Leucine-rich repeat; Toll-like receptor; Toll-like receptor 4; Toll/interleukin-1 receptor homology (TIR) domain